ShyB, Cytochrome P450 (MITE MITE0000216; uniprot UPI0001800A9B, genpept ANW19516.1)

Cofactors: Heme, Fe

Reaction 1: biaryl bond formation. Biaryl bond formation between H-Y
  CSCC[C@H](N)C(=O)N[C@@H](CCCNC(=N)N)C(=O)N[C@@H](Cc1c[nH]cn1)C(=O)N[C@@H](CCC(=O)O)C(=O)N[C@@H](Cc1ccc(O)cc1)C(=O)O => CSCC[C@H](N)C(=O)N[C@@H](CCCNC(=N)N)C(=O)N[C@H]1Cc2c[nH]c(n2)Oc2ccc(cc2)C[C@@H](C(=O)O)NC(=O)[C@H](CCC(=O)O)NC1=O (Biaryl bond formation on a MRHEY pentapeptide) [intermediate]
  reaction SMARTS: [#6:1]-[#16:2]-[#6:3]-[#6:4]-[#6@@:5](-[#6:7](-[#7:9]\[#6@:10](-[#6:18](-[#7:20]/[#6@:21](-[#6:28](-[#7:30]\[#6@:31](-[#6:37](-[#7:39]\[#6@:40](-[#6:49](-[#8:51])=[#8:50])-[#6:41]-[#6:42]1:[#6:48]:[#6:47]:[#6:45](-[#8:46]):[#6:44]:[#6:43]:1)=[#8:38])-[#6:32]-[#6:33]-[#6:34](-[#8:36])=[#8:35])=[#8:29])-[#6:22]-[#6:23]1:[#7:27]:[#6:26]:[#7:25]:[#6:24]:1)=[#8:19])-[#6:11]-[#6:12]-[#6:13]-[#7:14]-[#6:15](-[#7:17])=[#7:16])=[#8:8])\[#7:6]>>[#6:1]-[#16:2]-[#6:3]-[#6:4]-[#6@@:5](-[#6:7](-[#7:9]\[#6@:10](-[#6:18](-[#7:20]/[#6@@:21]1-[#6:28](-[#7:30]\[#6@:31](-[#6:37](-[#7:39]\[#6@:40](-[#6:49](-[#8:51])=[#8:50])-[#6:41]-[#6:42]2:[#6:43]:[#6:44]:[#6:45](-[#8:46]-[#6:26]3:[#7:27]:[#6:23](:[#6:24]:[#7:25]:3)-[#6:22]-1):[#6:47]:[#6:48]:2)=[#8:38])-[#6:32]-[#6:33]-[#6:34](-[#8:36])=[#8:35])=[#8:29])=[#8:19])-[#6:11]-[#6:12]-[#6:13]-[#7:14]-[#6:15](-[#7:17])=[#7:16])=[#8:8])\[#7:6]
  evidence: Heterologous expression, In vitro assay; doi:10.1021/acs.orglett.5c01487
Reaction 2: biaryl bond formation. Biaryl bond formation between Y-Y
  CSCC[C@H](N)C(=O)N[C@@H](CCCNC(=N)N)C(=O)N[C@@H](Cc1ccc(O)cc1)C(=O)N[C@@H](CCC(=O)O)C(=O)N[C@@H](Cc1ccc(O)cc1)C(=O)O => CSCC[C@H](N)C(=O)N[C@@H](CCCNC(=N)N)C(=O)N[C@H]1Cc2ccc(O)c(c2)Oc2ccc(cc2)C[C@@H](C(=O)O)NC(=O)[C@H](CCC(=O)O)NC1=O (Biaryl bond formation on a MRYEY pentapeptide) [intermediate]
  reaction SMARTS: [#6:1]-[#16:2]-[#6:3]-[#6:4]-[#6@@:5](-[#6:7](-[#7:9]\[#6@:10](-[#6:18](-[#7:20]\[#6@:21](-[#6:30](-[#7:32]\[#6@:33](-[#6:39](-[#7:41]\[#6@:42](-[#6:51](-[#8:53])=[#8:52])-[#6:43]-[#6:44]1:[#6:50]:[#6:49]:[#6:47](-[#8:48]):[#6:46]:[#6:45]:1)=[#8:40])-[#6:34]-[#6:35]-[#6:36](-[#8:38])=[#8:37])=[#8:31])-[#6:22]-[#6:23]1:[#6:29]:[#6:28]:[#6:26](-[#8:27]):[#6:25]:[#6:24]:1)=[#8:19])-[#6:11]-[#6:12]-[#6:13]-[#7:14]-[#6:15](-[#7:17])=[#7:16])=[#8:8])\[#7:6]>>[#6:1]-[#16:2]-[#6:3]-[#6:4]-[#6@@:5](-[#6:7](-[#7:9]\[#6@:10](-[#6:18](-[#7:20]\[#6@@:21]1-[#6:30](-[#7:32]\[#6@:33](-[#6:39](-[#7:41]\[#6@:42](-[#6:51](-[#8:53])=[#8:52])-[#6:43]-[#6:44]2:[#6:45]:[#6:46]:[#6:47](-[#8:48]-[#6:25]3:[#6:26](:[#6:28]:[#6:29]:[#6:23](:[#6:24]:3)-[#6:22]-1)-[#8:27]):[#6:49]:[#6:50]:2)=[#8:40])-[#6:34]-[#6:35]-[#6:36](-[#8:38])=[#8:37])=[#8:31])=[#8:19])-[#6:11]-[#6:12]-[#6:13]-[#7:14]-[#6:15](-[#7:17])=[#7:16])=[#8:8])\[#7:6]
  evidence: Heterologous expression, In vitro assay; doi:10.1021/acs.orglett.5c01487

References: doi:10.1021/acs.orglett.5c01487